# S-adenosyl-L-methionine:adenine in U6 snRNA methyltransferase
KEGG reaction R11953

Equation
S-Adenosyl-L-methionine + Adenine in U6 snRNA <=> S-Adenosyl-L-homocysteine + N6-Methyladenine in U6 snRNA

Compounds
* S-Adenosyl-L-methionine (C00019, C15H22N6O5S)
* S-Adenosyl-L-homocysteine (C00021, C14H20N6O5S)
* Adenine in U6 snRNA (C21798, C10H14N5O7P(C5H8O6PR)n(C5H8O6PR)n)
* N6-Methyladenine in U6 snRNA (C21799, C11H16N5O7P(C5H8O6PR)n(C5H8O6PR)n)

Substrate-product pairs
* S-Adenosyl-L-methionine / S-Adenosyl-L-homocysteine (RC00003)

Enzymes
* U6 snRNA m6A methyltransferase (EC 2.1.1.346)

Cross-references
* RHEA: 52811
